aroclor 1260
Rattus norvegicus, Comparative Toxicogenomics Database, MeSH C026987

Aroclor 1260 results in decreased expression of protein:
- Gsr, Ldhc (PMID 27581792)

Aroclor 1260 results in decreased activity of protein:
- Cat (PMID 27581792)

Interactions in context:
- aroclor 1260 inhibits the reaction [Dihydrotestosterone binds to and results in increased activity of AR protein] (PMID 11906248)
- aroclor 1260 results in decreased expression of and results in increased activity of CASP3 protein (PMID 15454307)
- Plant Extracts inhibits the reaction [aroclor 1260 results in decreased activity of CAT protein] (PMID 27581792)
- Thioctic Acid inhibits the reaction [aroclor 1260 results in decreased activity of CAT protein] (PMID 27581792)
- [aroclor 1242 co-treated with aroclor 1248 co-treated with Chlorodiphenyl (54% Chlorine) co-treated with aroclor 1260] results in decreased expression of GAD1 protein (PMID 17324953)
- [aroclor 1242 co-treated with aroclor 1248 co-treated with Chlorodiphenyl (54% Chlorine) co-treated with aroclor 1260] results in decreased expression of GAD2 protein (PMID 17324953)
- Plant Extracts inhibits the reaction [aroclor 1260 results in decreased expression of GSR protein] (PMID 27581792)
- Thioctic Acid inhibits the reaction [aroclor 1260 results in decreased expression of GSR protein] (PMID 27581792)
- Plant Extracts inhibits the reaction [aroclor 1260 results in decreased expression of LDHC protein] (PMID 27581792)
- Thioctic Acid inhibits the reaction [aroclor 1260 results in decreased expression of LDHC protein] (PMID 27581792)
- [aroclor 1242 co-treated with aroclor 1248 co-treated with Chlorodiphenyl (54% Chlorine) co-treated with aroclor 1260] results in decreased expression of SLC6A3 protein (PMID 17324953)
- [aroclor 1242 co-treated with aroclor 1248 co-treated with Chlorodiphenyl (54% Chlorine) co-treated with aroclor 1260] results in decreased expression of TH protein (PMID 17324953)

Effects on cell and tissue processes:
- aroclor 1260 results in increased apoptotic DNA fragmentation, in Cerebral Cortex, Neurons, Cells, Cultured (PMID 15454307)
- aroclor 1260 results in decreased cellular metabolic process, in Cerebral Cortex, Neurons, Cells, Cultured (PMID 15454307)
- aroclor 1260 results in decreased flagellated sperm motility, in Testis (PMID 27581792)
- Plant Extracts inhibits the reaction [aroclor 1260 results in decreased flagellated sperm motility], in Testis (PMID 27581792)
- Thioctic Acid inhibits the reaction [aroclor 1260 results in decreased flagellated sperm motility], in Testis (PMID 27581792)
- aroclor 1260 affects glutathione metabolic process, in Testis (PMID 27581792)
- [aroclor 1260 affects glutathione metabolic process] which results in decreased abundance of Glutathione, in Testis (PMID 27581792)
- Plant Extracts inhibits the reaction [aroclor 1260 affects glutathione metabolic process], in Testis (PMID 27581792)
- Plant Extracts inhibits the reaction [[aroclor 1260 affects glutathione metabolic process] which results in decreased abundance of Glutathione], in Testis (PMID 27581792)
- Thioctic Acid inhibits the reaction [aroclor 1260 affects glutathione metabolic process], in Testis (PMID 27581792)
- Thioctic Acid inhibits the reaction [[aroclor 1260 affects glutathione metabolic process] which results in decreased abundance of Glutathione], in Testis (PMID 27581792)
- aroclor 1260 results in increased lipid oxidation, in Testis (PMID 27581792)
- [aroclor 1260 results in increased lipid oxidation] which results in increased abundance of Malondialdehyde, in Testis (PMID 27581792)
- Plant Extracts inhibits the reaction [aroclor 1260 results in increased lipid oxidation], in Testis (PMID 27581792)
- Plant Extracts inhibits the reaction [[aroclor 1260 results in increased lipid oxidation] which results in increased abundance of Malondialdehyde], in Testis (PMID 27581792)
- Thioctic Acid inhibits the reaction [aroclor 1260 results in increased lipid oxidation], in Testis (PMID 27581792)
- Thioctic Acid inhibits the reaction [[aroclor 1260 results in increased lipid oxidation] which results in increased abundance of Malondialdehyde], in Testis (PMID 27581792)
- aroclor 1260 results in decreased positive regulation of glutathione peroxidase activity, in Testis (PMID 27581792)
- Plant Extracts inhibits the reaction [aroclor 1260 results in decreased positive regulation of glutathione peroxidase activity], in Testis (PMID 27581792)
- Thioctic Acid inhibits the reaction [aroclor 1260 results in decreased positive regulation of glutathione peroxidase activity], in Testis (PMID 27581792)
- aroclor 1260 results in increased positive regulation of hydrogen peroxide biosynthetic process, in Testis (PMID 27581792)
- Plant Extracts inhibits the reaction [aroclor 1260 results in increased positive regulation of hydrogen peroxide biosynthetic process], in Testis (PMID 27581792)
- Thioctic Acid inhibits the reaction [aroclor 1260 results in increased positive regulation of hydrogen peroxide biosynthetic process], in Testis (PMID 27581792)
- aroclor 1260 results in decreased positive regulation of superoxide dismutase activity, in Testis (PMID 27581792)
- Plant Extracts inhibits the reaction [aroclor 1260 results in decreased positive regulation of superoxide dismutase activity], in Testis (PMID 27581792)
- Thioctic Acid inhibits the reaction [aroclor 1260 results in decreased positive regulation of superoxide dismutase activity], in Testis (PMID 27581792)
- aroclor 1260 results in decreased positive regulation of testosterone secretion, in Testis (PMID 27581792)
- Plant Extracts inhibits the reaction [aroclor 1260 results in decreased positive regulation of testosterone secretion], in Serum (PMID 27581792)
- Thioctic Acid inhibits the reaction [aroclor 1260 results in decreased positive regulation of testosterone secretion], in Testis (PMID 27581792)
- aroclor 1260 results in decreased spermatogenesis, in Testis (PMID 27581792)
- Plant Extracts inhibits the reaction [aroclor 1260 results in decreased spermatogenesis], in Testis (PMID 27581792)
- Thioctic Acid inhibits the reaction [aroclor 1260 results in decreased spermatogenesis], in Testis (PMID 27581792)
